Metabolic rewiring in melanoma
Metabolic rewiring in melanoma. Boris I. Ratnikov, et al. Oncogene. 2017 Jan 12;36(2):147-157. PMC5140782, Figure 2

Oncogenic BRAF activity induces formation of ketone body acetoacetate, which enhances MAPK pathway activity by promoting binding between BRAFV600E and MEK1. Inhibition of oncogenic BRAF de-represses MITF expression leading to increased mitochondrial biogenesis and oxidative phosphorylation due to enhanced expression of the master mitochondrial regulator PGC1α, which also suppresses glycolysis. High PGC1α levels are critical for survival and tumorigenesis of a subset of melanomas relying heavily on oxidative metabolism by upregulating expression of ROS detoxification genes, thus mitigating oxidative stress. NRAS activation by mutations or loss of activity of the NF1 tumor suppressor can contribute to the activation of the MAPK pathway. Abbreviations: HMGCL - 3-hydroxy-3-methylglutaryl-CoA lyase, OXPHOS – genes encoding proteins participating in TCA cycle activity, oxidative phosphorylation and ATP production in mitochondria, ROS – reactive oxygen species, BRAFi – inhibitors of BRAFV600E activity, I – V – mitochondrial complexes 1 through 5.

Candidate Homo sapiens genes, from OCR of the figure and alias matching: NF1, BRAF, HMGCL, MITF
